Bcl10: innate immunity interactions
Curated in InnateDB. Organism: Mus musculus.

Bcl10 physically interacts with Socs3 (physical interaction). anti tag coimmunoprecipitation, macrophage, ascites, PMID 15213237
Card9 interacts with Bcl10 (physical association). anti bait coimmunoprecipitation, dendritic cell, bone marrow, PMID 19136564
Complex of 3 interactors (physical association). anti bait coimmunoprecipitation, dendritic cell, bone marrow cell, PMID 22265677
Complex of 3 interactors (physical association). anti tag coimmunoprecipitation, macrophage, ascites, PMID 22423967
Complex of 3 interactors (physical association). coimmunoprecipitation, T cell, spleen, PMID 18227156
Complex of 4 interactors (physical association). coimmunoprecipitation, T cell, spleen, PMID 18227156
Complex of 5 interactors (physical association). coimmunoprecipitation, T cell, spleen, PMID 18227156
Irak1 physically interacts with Bcl10 (physical interaction). coimmunoprecipitation, macrophage, ascites, PMID 16831874
Malt1 interacts with Bcl10 (physical association). anti bait coimmunoprecipitation, dendritic cell, bone marrow, PMID 19136564; affinity chromatography technology, PMID 16831874
Map3k7 physically interacts with Bcl10 (physical interaction). coimmunoprecipitation, macrophage, ascites, PMID 16831874
Peli2 physically interacts with Bcl10 (physical interaction). anti tag coimmunoprecipitation, macrophage, ascites, PMID 15213237
RIPK2 physically interacts with Bcl10 (physical interaction). anti tag coimmunoprecipitation, epithelial cell, kidney, PMID 14638696
Tlr4 physically interacts with Bcl10 (physical interaction). coimmunoprecipitation, macrophage, ascites, PMID 15213237